NLRP3 inflammasome- and TGF-Beta-induced renal fibrosis
Targeting the NLRP3 inflammasome in kidney disease: molecular mechanisms, pathogenic roles, and emerging small-molecule therapeutics. Yanfang Luo, et al. Front Immunol. 2025 Nov 20;16(NA). PMC12675237, F4

Schematic illustration of NLRP3 inflammasome- and TGF-β-induced renal fibrosis. When danger signals such as damage-associated molecular patterns (DAMPs) and pathogen-associated molecular patterns (PAMPs) bind to Toll-like receptors (TLRs) on renal macrophages/dendritic cells, transcriptional activation of the NF-κB signaling pathway is triggered. This activation leads to increased expression of inflammasome-associated components, including NLRP3, ASC, pro-caspase-1, pro-IL-1β, and pro-IL-18. Subsequently, events such as potassium efflux (K+), reactive oxygen species (ROS) generation, and lysosomal damage are induced. These events lead to NLRP3 activation and oligomerization, which in turn recruits ASC and pro-caspase-1 to form the inflammasome complex, ultimately converting pro-caspase-1 into biologically active caspase-1. Activated caspase-1 cleaves pro-IL-1β and pro-IL-18 into their mature inflammatory cytokines, IL-1β and IL-18, thereby mediating inflammation. In addition, activated caspase-1 cleaves GSDMD into NT-GSDMD, inducing pore formation in the plasma membrane and mediating pyroptosis, a regulated form of necrotic cell death (necroinflammation). Simultaneously, TGF-β binds to its receptor (TGF-βR); the activated NLRP3 inflammasome induces ROS generation, which enhances phosphorylation of regulatory Smad proteins (Smad2, Smad3, and Smad4), thereby promoting their transcriptional activation. This activation drives expression of fibrosis-related genes, such as collagen and α-smooth muscle actin. Crosstalk between the NF-κB/NLRP3/IL-1β/IL-18 axis and the TGF-β/Smad signaling pathway may contribute to the development of renal fibrosis and associated injury

Candidate Homo sapiens genes, from OCR of the figure and alias matching: NLRP3, SMAD2, SMAD3, SMAD4, GSDMD
